MNXR131468: alpha-amylase

Reaction: alpha-maltotriose (MNXM1104527) + 4-nitrophenol (MNXM526) = p-Nitrophenylmaltotrioside (MNXM168807) + H2O (WATER)
Not balanced or not checked.
Compounds:
- alpha-maltotriose (MNXM1104527; chebi:27931), C18H32O16, charge 0, SMILES OC[C@H]1O[C@H](O[C@H]2[C@H](O)[C@@H](O)[C@@H](O[C@H]3[C@H](O)[C@@H](O)[C@@H](O)O[C@@H]3CO)O[C@@H]2CO)[C@H](O)[C@@H](O)[C@@H]1O
- 4-nitrophenol (MNXM526; chebi:57917), C6H4NO3, charge -1, SMILES O=[N+]([O-])C1=CC=C([O-])C=C1
- p-Nitrophenylmaltotrioside (MNXM168807; sabiorkM:27942)
- H2O (WATER; mnx:WATER), H2O, charge 0, SMILES [H]O[H]
EC numbers: 3.2.1.1 (alpha-amylase)

The same reaction in each source database:
- SABIO-RK 12722: H2O + p-Nitrophenylmaltotrioside = p-Nitrophenol + Maltotriose
